Causal activity model. Organism: Mus musculus.

1. activity of Pdcd2l [mutant phenotype: PMID 33055224]
   is causally upstream of or within in utero embryonic development [mutant phenotype: PMID 33055224]
2. activity of Pdcd2l [mutant phenotype: PMID 33055224]
   is causally upstream of or within embryo implantation [mutant phenotype: PMID 33055224]

Gene products: Pdcd2l

Model: Pdcd2l mouse PMID:33055224